Target: CAPN7
Organism: Homo sapiens
Identifier: Q9Y6W3
Protein name: Calpain-7

Regulation collected from pathway and interaction resources:
- Binding partners, no direction known: IST1 [HINT, IntAct; PMID 20849418, 37772788]

Intercellular roles and location: intracellular